Mechanism of polyphenols' antioxidant properties
Polyphenol Compounds and PKC Signaling. Joydip Das, et al. Biochim Biophys Acta. ;1860(10):2107-2121. PMC4961512, F4

Mechanism of polyphenols' antioxidant properties. Polyphenols activate Keap1/Nrf2/ARE pathway and induce the expression of antioxidant/detoxification enzymes. Keap 1 protein always bound to Nrf2 transcription regulator and prevents its signaling. Polyphenols directly or indirectly cause dissociation of Keap1 from the Nrf2-Keap1 complex and subsequent translocation of Nrf2 to the nucleus where it binds to the ARE in the regulatory region of the target genes and induce transcription of antioxidant/detoxification enzymes. ARE, antioxidant response element; CAT, catalase; ERK, extracellular signal-regulated kinase; GCL, g-glutamylcysteine synthatase; GPx, glutathione peroxidase; GST, glutathione S-transferase; HO-1, heme oxygenase-1; Keap 1, Kelch-like ECH-associated protein 1; Nrf2, Nuclear factor E2-related factor 2; PRX, peroxiredoxin; SOD, superoxide dismutase; Trx, thioredoxin.
